7-Methyl-2-hydroxy-6-oxoocta-2,4-dienoate (cpd02761) in ModelSEED biochemistry

formula C9H11O4, charge -1, mass 183.0; SMILES CC(C)C(=O)/C=C/C=C(\O)C(=O)[O-]; InChIKey OEUMAONYVQQDBW-LHOHZTISSA-M

Synonyms: (2E,4Z)-2-hydroxy-7-methyl-6-oxoocta-2,4-dienoate; 2-hydroxy-6-oxo-7-methylocta-2,4-dienoate; 2-hydroxy-7-methyl-6-oxo-(2E,4E)-octadienoate

KEGG C04535; ChEBI 79380

Formed in:
- H+ + 2-Hydroxy-3-carboxy-6-oxo-7-methylocta-2,4-dienoate => CO2 + 7-Methyl-2-hydroxy-6-oxoocta-2,4-dienoate (rxn51562)
Consumed in:
- H2O + 7-Methyl-2-hydroxy-6-oxoocta-2,4-dienoate => H+ + Oxopent-4-enoate + Isobutyrate (rxn51563)